Atp6v0c, ATPase, H+ transporting, lysosomal V0 subunit C (Macaca mulatta)

Lipid-related gene in the LIPID MAPS Proteome Database (LMP012921). Gene ID 170667. UniProt P63081.

Synonyms: Atp6c; Atp6l;
Alternate names: V-type proton ATPase 16 kDa proteolipid subunit; V-ATPase 16 kDa proteolipid subunit; ATPase, H+ transporting, lysosomal 1; ATPase, H+ transporting, V0 subunit C; vacuolar proton pump 16 kDa proteolipid subunit; ATPase, H+ transporting, lysosomal 16kDa, V0 subunit c; ATPase, H+ transporting, lysosomal (vacuolar proton pump), subunit C;
Map Location: 10q12
Summary: subunit of vacuolar H(+)-ATPase [RGD, Feb 2006]